Pathway figure: Pathways for glycerolipid synthesis
Paper: Mammalian lipin phosphatidic acid phosphatases in lipid synthesis and beyond: metabolic and inflammatory disorders. Karen Reue, et al. J Lipid Res. 2019 Apr;60(4):728-733. PMC6446709, F1
Candidate Homo sapiens genes, from OCR of the figure and alias matching: LPA, PC, MAG

Caption: Pathways for glycerolipid synthesis. The glycerol 3-phosphate (G3P) pathway modifies a glycerol 3-phosphate backbone by the action of acyltransferases and lipin PAP to form TAG and phospholipids. With the MAG pathway, MGAT acts on dietary-derived MAG and fatty acids to synthesize TAG. GPAT, glycerol 3-phosphate acyltransferase; AGPAT, 1-acylglycerol-3-phosphate acyltransferase; DGAT, acyl-CoA:diacylglycerol acyltransferase; LPA, lysophosphatidic acid; zwitterionic phospholipids (PC, phosphatidylcholine; PE, phosphatidylethanolamine; PS, phosphatidylserine); anionic phospholipids (CL, cardiolipin; PI, phosphatidylinositol; PG, phosphoglycerate).
